ModelSEED biochemistry: reactions without an EC number (Primary Database) (part 24 of 108)

21104 reactions.

H2O + ATP + Co2-MtmC-Proteins + Reduced-ferredoxins <=> ADP + Phosphate + H+ + MtmC-Proteins + Oxidized-ferredoxins
  unnamed reaction, rxn41743; MetaCyc RXN-12915; not balanced as written (MI:-:1)
O2 + 2 H+ + 2 Cytochromes-C-Reduced + Nitroxyl <=> H2O + Nitrite + 2 Cytochromes-C-Oxidized
  unnamed reaction, rxn41744; MetaCyc RXN-16319
Lipoyl-AMP + BCCP-monomers <=> AMP + 2 H+ + Lipoyl-Protein-N6-lipoyllysine
  unnamed reaction, rxn41745; MetaCyc RXN-8655
O2 + 5 H+ + 4 Reduced-ferredoxins + 2-hexaprenyl-3-methyl-6-methoxyaminophenol <=> H2O + NH3 + 2-hexaprenyl-3-methyl-6-methoxy-1,4-benzoquinol + 4 Oxidized-ferredoxins
  unnamed reaction, rxn41750; MetaCyc RXN-14298
NADPH + O2 + H+ + Glucoiberverin => H2O + NADP + Glucoiberin
  unnamed reaction, rxn41751; MetaCyc RXN-2221
ATP + Protein-Histidines <=> PPi + H+ + RNA-3-prime-P-cyclase-L-His-adenylate
  unnamed reaction, rxn41753; MetaCyc RXN-17930
O2 + Gibberellin A14 aldehyde + Reduced flavin <=> H2O + 2 H+ + Gibberellin A14 + Flavin
  unnamed reaction, rxn41755; MetaCyc RXN-6549
O2 + 2 H+ + 5beta-Cholestane-3alpha,7alpha,12alpha,26-tetrol + 2 Reduced-adrenal-ferredoxins <=> 2 H2O + 3alpha,7alpha,12alpha-Trihydroxy-5beta-cholestan-26-al + 2 Oxidized-adrenal-ferredoxins
  cholestanetetrol 26-dehydrogenase, rxn41756; MetaCyc CHOLESTANETETRAOL-26-DEHYDROGENASE-RXN
UDPglucuronate + XylGlcAXylRbo5Px2GalNAcGlucNAcMan6PR <=> UDP + H+
  unnamed reaction, rxn41757; MetaCyc RXN-19405; not balanced as written (MI:C:-57/H:-90/N:-3/O:-54/P:-3/R:-3|CI:5)
O2 + 4-Coumarate + FADH2 => H2O + FAD + Caffeate
  unnamed reaction, rxn41760; MetaCyc RXN-14988
S-Adenosyl-L-methionine + Rhamnetin <=> S-Adenosyl-homocysteine + H+ + 7,4'-dimethylquercetin
  unnamed reaction, rxn41763; MetaCyc RXN-13934
Malonyl-acyl-carrierprotein- + 7Z-hexadec-7-enoyl-ACPs <=> CO2 + H+ + ACP + 9Z-3-oxo-octadec-9-enoyl-ACPs
  unnamed reaction, rxn41764; MetaCyc RXN-16625; not balanced as written (CI:1)
NADP + Phenolphthiodiolone <=> NADPH + H+ + Phenolphthiodiolenone
  unnamed reaction, rxn41765; MetaCyc RXN-17242
dTDP-rhamnose + (2R,3aS,5aS,10S,14S,15R,18aS,18bR)-10-ethyl-2,14-dihydroxy-15-methyl-1H,2H,3H,3aH,5aH,8H,10H,11H,12H,13H,14H,15H,16H,18aH,18bH-indeno[5,4-e]oxacyclopentadecane-8,16-dione <=> H+ + dTDP + (2R,3aS,5aS,10S,14S,15R,18aS,18bR)-10-ethyl-14-hydroxy-15-methyl-2-{[(3R,4R,5R,6S)-3,4,5-trihydroxy-6-methyloxan-2-yl]oxy}-1H,2H,3H,3aH,5aH,8H,10H,11H,12H,13H,14H,15H,16H,18aH,18bH-indeno[5,4-e]oxacyclopentadecane-8,16-dione
  unnamed reaction, rxn41766; dG'0 -4.0 +/- 0.7 kcal/mol (eQuilibrator); MetaCyc RXN-13629
O2 + 2 H+ + 3alpha,7alpha,12alpha-Trihydroxycoprostane + 2 Reduced-adrenal-ferredoxins <=> H2O + 5beta-Cholestane-3alpha,7alpha,12alpha,26-tetrol + 2 Oxidized-adrenal-ferredoxins
  5beta-cholestane-3alpha,7alpha,12alpha-triol,NADPH:oxygen oxidoreductase (26-hydroxylating), rxn41767; MetaCyc CHOLESTANETRIOL-26-MONOOXYGENASE-RXN
2-(3'-Methylthio)propylmalate <=> H2O + 2-[(2'-methylsulfanyl)propyl]maleate
  unnamed reaction, rxn41769; dG'0 1.6 +/- 0.5 kcal/mol (eQuilibrator); MetaCyc RXN-18184; Rhea 50652, 50653, 50654, 50655
O2 + 2 H+ + 2 Reduced-adrenal-ferredoxins + Steroids <=> H2O + 11-Beta-Hydroxysteroids1 + 2 Oxidized-adrenal-ferredoxins
  unnamed reaction, rxn41771; MetaCyc STEROID-11-BETA-MONOOXYGENASE-RXN
ACYL-COA + ACYL-SN-GLYCEROL-3P <=> CoA + L-PHOSPHATIDATE
  unnamed reaction, rxn41772; MetaCyc RXN-1623
O2 + 2 H+ + 2-adamantanone + 2 Reduced-Putidaredoxins <=> H2O + 5-hydroxyadamantan-2-one + 2 Oxidized-Putidaredoxins
  unnamed reaction, rxn41773; MetaCyc R421-RXN
Acceptor + 2-deoxy-5-keto-dihydrostreptosyl-K252c <=> K-252b + Donor-H2
  unnamed reaction, rxn41774; MetaCyc RXN-10927; not balanced as written (CPDFORMERROR)
H2O + 2,6-Dioxo-6-phenylhexa-3-enoate => H+ + Benzoate + (2Z)-2-hydroxypenta-2,4-dienoate
  unnamed reaction, rxn41777; dG'0 -8.5 +/- 0.5 kcal/mol (eQuilibrator); MetaCyc 3.7.1.8-RXN
O2 + 2-carboxy-5-(dihydroxymethyl)furan => H2O2 + H+ + 2,5-furan dicarboxylate
  unnamed reaction, rxn41778; MetaCyc RXN-13092; Rhea 43520, 43521, 43522, 43523
ATP + L-Isoleucine + Jasmonate <=> PPi + AMP + H+ + (+)-7-iso-JA-L-Ile
  unnamed reaction, rxn41782; MetaCyc RXN-18359
2-Hydroxyphytanoyl-CoA <=> Formyl-CoA + 2,6,10,14-tetramethylpentadecanal
  unnamed reaction, rxn41783; MetaCyc RXN-14104; Rhea 25355, 25356, 25357, 25358
ACP + salicylate-adenylate <=> AMP + H+ + Salicyl-NRPS
  unnamed reaction, rxn41784; MetaCyc RXN-19443; not balanced as written (MI:C:3/H:4/N:1/O:1/R:1|CI:2)
L-Homoserine => H2O + 2-Aminobut-2-enoate
  unnamed reaction, rxn41789; MetaCyc RXN-14049
H2O + Neoagaro-oligosaccharides <=> Galactose + 3,6-anhydro-alpha-L-galactopyranose + agarobiose
  unnamed reaction, rxn41793; MetaCyc 3.2.1.159-RXN; not balanced as written (MI:H:3/O:1/R:-1)
34-DHB-AsbD-Proteins + N8,N'8-citryl-bis(spermidine) <=> H+ + ACP + N1-(3,4-dihydroxybenzoyl)-N8,N'8-citryl-bis(spermidine)
  unnamed reaction, rxn41794; MetaCyc RXN-10682; not balanced as written (MI:C:-3/H:-4/N:-1/O:-1/R:-1|CI:-2)
O2 + Donor-H2 + Lipid-dihydrosterculate <=> 2 H2O + Acceptor + Lipid-sterculate
  unnamed reaction, rxn41799; MetaCyc RXN-7422; not balanced as written (CPDFORMERROR)
H2O + 1-Alkyl-2-acyl-glycerol-3-phosphate <=> Phosphate + 1-Alkyl-2-acyl-glycerol
  unnamed reaction, rxn41803; MetaCyc RXN-17730
2 H2O + ginsenoside Rb2 => D-Glucose + L-Arabinose + ginsenoside F2
  unnamed reaction, rxn41805; MetaCyc RXN-14588
5 NADPH + 2 S-Adenosyl-L-methionine + Acetyl-CoA + 7 H+ + 5 Malonyl-CoA + ACP <=> 4 H2O + 5 NADP + 6 CoA + 5 CO2 + 2 S-Adenosyl-homocysteine + CPD-17136
  unnamed reaction, rxn41807; MetaCyc RXN-15897; not balanced as written (CI:1)
O2 + 2 H+ + 4 Reduced-ferredoxins + 2 3,5-dibromobenzene-1,2-diol <=> 2 H2O + HBr + 4 Oxidized-ferredoxins + 3-bromo-5-(3,5-dibromo-2-hydroxyphenoxy)benzene-1,2-diol
  unnamed reaction, rxn41808; MetaCyc RXN-19118
H2O + H+ + indole-3-carbinonium ion => indole-3-carbinol
  unnamed reaction, rxn41810; MetaCyc RXNQT-4352; not balanced as written (CI:-2)
DMAPP + deoxycohumulone => PPi + H+ + colupulone
  unnamed reaction, rxn41812; MetaCyc RXN-18449; Rhea 51796, 51797, 51798, 51799
S-Adenosyl-L-methionine + Daphnetin <=> S-Adenosyl-homocysteine + H+ + 2H-1-Benzopyran-2-one
  unnamed reaction, rxn41815; MetaCyc RXN-13448; Rhea 68960, 68961, 68962, 68963
2 H2O2 + isoliquiritigenin 4'-glucoside => 2 H2O + 2-[hydroperoxy-(4-glucosyl-hydroxyphenyl)methyl]-6-hydroxy-1-benzofuran-3-one
  unnamed reaction, rxn41816; MetaCyc RXN-16232
H2O + 4-(4-deoxy-alpha-L-threo-hex-4-enopyranosyluronic acid)-2-acetamido-2-deoxy-D-galactose => 5-Dehydro-4-deoxy-D-glucuronate + N-acetyl-D-galactosamine
  unnamed reaction, rxn41826; dG'0 -3.1 +/- 0.5 kcal/mol (eQuilibrator); MetaCyc RXN-16510
H2O + ginsenoside C-Mc1 => D-Glucose + ginsenoside C-Mc
  unnamed reaction, rxn41827; dG'0 -3.2 +/- 0.4 kcal/mol (eQuilibrator); MetaCyc RXN-14612
H2O + N-acetylphosphinothricyl-L-alanyl-L-leucine <=> Acetate + 4-(hydroxymethylphosphinyl)-L-2-aminobutanoyl-L-alanyl-L-leucine
  unnamed reaction, rxn41828; MetaCyc RXN-17198
ABEE + all-trans-Hexaprenyl diphosphate => PPi + 3-hexaprenyl-4-aminobenzoate
  p-aminobenzoate:hexaprenyldiphosphate heaxaprenyltransferase, rxn41829; MetaCyc RXN-14291; Rhea 58388, 58389, 58390, 58391
H2O + N-acetyl-muramoyl-(L-alanyl-gamma-D-glutamyl-L-lysyl-D-alanyl-D-alanine) <=> D-Alanine + N-acetyl-muramoyl-(L-alanyl-gamma-D-glutamyl-L-lysyl-D-alanine)
  unnamed reaction, rxn41831; dG'0 -2.1 +/- 0.7 kcal/mol (eQuilibrator); MetaCyc RXN-19256
3-hydroxy-3-(methylsulfanyl)propanoyl-CoA <=> MTTL + 3-Oxopropionyl-CoA
  unnamed reaction, rxn41833; dG'0 -1.9 +/- 0.5 kcal/mol (eQuilibrator); MetaCyc RXN-16011; Rhea 45152, 45153, 45154, 45155
O2 + beta-Peltatin A methyl ether + Donor-H2 <=> H2O + Acceptor + 6-methoxypodophyllotoxin
  unnamed reaction, rxn41836; MetaCyc RXN-8738; not balanced as written (CPDFORMERROR)
S-Adenosyl-L-methionine + 4H-1-benzopyran-4-one, 8-hydroxy-7-methoxy-2-phenyl- <=> S-Adenosyl-homocysteine + H+ + 4H-1-benzopyran-4-one, 7,8-dimethoxy-2-phenyl-
  unnamed reaction, rxn41837; MetaCyc RXN-14660
UDP-glucose + Luteolinidin => UDP + H+ + luteolinidin 5-O-glucoside
  unnamed reaction, rxn41838; dG'0 -18.4 +/- 0.5 kcal/mol (eQuilibrator); MetaCyc RXN-14424
O2 + Reduced flavin + N-hydroxydihomomethionine <=> H2O + H+ + Flavin + N,N-dihydroxydihomomethionine
  unnamed reaction, rxn41841; MetaCyc RXN-13019
demethoxyfumitremorgin C => Fumitremorgin C
  unnamed reaction, rxn41848; MetaCyc RXN-15644; not balanced as written (MI:C:1/H:2/O:1)
H2O + NAD + O2 + CoA + (3R)-hydroxy-undecanoyl-CoA => NADH + Acetyl-CoA + H2O2 + H+ + (3R)-hydroxy-nonanoyl-CoA
  unnamed reaction, rxn41849; MetaCyc RXN-14779
S-Adenosyl-L-methionine + 5,6-dihydroxy-7-methoxy-2-(4-methoxyphenyl)-4H- <=> S-Adenosyl-homocysteine + H+ + 4H-1-Bbenzopyran-4-one, 5-hydroxy-6,7-dimethoxy-2-(4-methoxyphenyl)-
  unnamed reaction, rxn41851; MetaCyc RXN-14752
4alpha,14alpha-dimethyl-porifersta-8,25(27)-dienol <=> porifersta-8,25(27)-dienol
  unnamed reaction, rxn41853; MetaCyc RXN-13895; not balanced as written (MI:C:-2/H:-4)
S-Adenosyl-L-methionine + N1-hydroxy-roquefortine C <=> S-Adenosyl-homocysteine + H+ + roquefortine F
  unnamed reaction, rxn41854; MetaCyc RXN-16146
S-ubiquitinyl-UCP-E2-L-cysteine <=> S-ubiquitinyl-UCP-RBR-E3-L-cysteine
  unnamed reaction, rxn41855; MetaCyc RXN-19353
(2E)-4-[(2S,4R,5R)-4,5-dihydroxy-5-({3-[(2S,3S)-3-hydroxybutan-2-yl]oxiran-2-yl}methyl)-3-oxooxan-2-yl]-3-methylbut-2-enoate => H2O + mupirocin C1
  unnamed reaction, rxn41861; dG'0 -15.7 +/- 0.7 kcal/mol (eQuilibrator); MetaCyc RXN-19862
H2O + 3-sulfanylpentan-1-ol-[CysGly] conjugate <=> Glycine + 3-sulfanylpentan-1-ol-[Cys] conjugate
  unnamed reaction, rxn41862; dG'0 -2.4 +/- 0.6 kcal/mol (eQuilibrator); MetaCyc RXN-19566
GDP-beta-L-fucose + SSEA3 <=> GDP + H+ + Globo-H
  unnamed reaction, rxn41864; MetaCyc RXN-18300
O2 + 26-Hydroxycholesterol + Reduced flavin <=> H2O + H+ + 7alpha,27-Dihydroxycholesterol + Flavin
  unnamed reaction, rxn41865; MetaCyc RXN-7981
H2O + 2-methyl-1-propyl acetate => Acetate + H+ + Isobutyl alcohol
  unnamed reaction, rxn41866; dG'0 -7.3 +/- 0.6 kcal/mol (eQuilibrator); MetaCyc RXN-19386
3-chloro-5-methyl-muconolactone <=> H+ + Cl- + 2-methyl-trans-dienelactone
  unnamed reaction, rxn41868; MetaCyc RXN-9904
L-Alanyl-AmbB <=> (nothing)
  unnamed reaction, rxn41870; MetaCyc RXN-19486; not balanced as written (MI:C:-17/H:-32/N:-4/O:-9/P:-1/R:-2/S:-1|CI:-1)
L-Glutamyl 5-phosphate => Phosphate + H+ + 5-Oxoproline
  unnamed reaction, rxn41871; MetaCyc RXN-19022
H2O + Man8-GlcNAc2-protein-A123B12 <=> beta-D-Mannose + Man7GlcNAc2-protein-A123B2
  unnamed reaction, rxn41872; MetaCyc RXN-18919
NAD + 3-Ethylmalate <=> NADH + H+ + 3-ethyl-2-oxosuccinate
  unnamed reaction, rxn41873; dG'0 6.4 +/- 0.3 kcal/mol (eQuilibrator); MetaCyc RXN-18210
H2O + Phenethyl acetate => Acetate + H+ + 2-phenylethanol
  phenylethyl acetate esterase, rxn41874; dG'0 -7.3 +/- 0.6 kcal/mol (eQuilibrator); MetaCyc RXN-13543
H2O + ginsenoside Rb1 <=> D-Glucose + ginsenoside Rd
  unnamed reaction, rxn41875; dG'0 -1.7 +/- 0.4 kcal/mol (eQuilibrator); MetaCyc RXN-11132; Rhea 38339, 38340, 38341, 38342
Protein-L-lysine + S-ubiquitinyl-UCP-RBR-E3-L-cysteine <=> H+ + L-Cysteine-Desulfurases + PROTEIN-N-UBIQUITYL-LYSINE
  unnamed reaction, rxn41876; MetaCyc RXN-19354
2 S-Adenosyl-L-methionine + 2 Donor-H2 + 12,18-didecarboxysiroheme <=> 2 Acetate + 2 L-Methionine + 2 H+ + 2 5'-Deoxyadenosine + 2 Acceptor + Fe-coproporphyrin III
  unnamed reaction, rxn41877; MetaCyc RXN-15809; not balanced as written (CPDFORMERROR)
(3Z,5E)-dodeca-3,5-dienoyl-CoA <=> (2E,5E)-dodeca-2,5-dienoyl-CoA
  unnamed reaction, rxn41878; dG'0 0.0 +/- 0.0 kcal/mol (eQuilibrator); MetaCyc RXN-14800
NAD + FORMYL-THF-GLU-N <=> NADH + H+ + 10-FORMYL-DIHYDROFOLATE-GLU-N
  unnamed reaction, rxn41879; MetaCyc RXN-13909
Citrate-Lyase-Citryl-Form <=> Oxaloacetate + CITRATE-LYASE
  unnamed reaction, rxn41880; MetaCyc CITRYLY-RXN
Agmatine + Cytidine => H2O + agmatidine
  unnamed reaction, rxn41881; MetaCyc RXN-16944
O2 + Reduced flavin + 3beta-erythrodiol <=> 2 H2O + H+ + Flavin + oleanolic aldehyde
  unnamed reaction, rxn41882; MetaCyc RXN-13504
NADP + [(3S)-4-(6-methyloctanoyl)-5-oxooxolan-3-yl]methyl phosphate => NADPH + H+ + [4-(6-methyloctanoyl)-5-oxo-2H-furan-3-yl]methyl phosphate
  unnamed reaction, rxn41883; MetaCyc RXN1UA-51
pentabromopseudilin <=> H+ + HBr + 2,3,5,7-tetrabromobenzofuro[3,2-b]pyrrole
  unnamed reaction, rxn41884; MetaCyc RXN-19102
(Z)-2-methylpropanal-oxime => H2O + Isobutyronitrile
  unnamed reaction, rxn41886; MetaCyc RXN-5081; Rhea 51960, 51961, 51962, 51963
O2 + 1,3,6,8-Naphthalenetetrol => H2O + H+ + Flaviolin
  THN monooxygenase, rxn41887; MetaCyc RXN-15586, RXN-9930
NADPH + H+ + (4E)-9,11-dihydroxy-4-methyl-triacont-4-en-3-one => NADP + 9,11-dihydroxy-4-methyl-triacontan-3-one
  unnamed reaction, rxn41890; dG'0 -14.7 +/- 0.5 kcal/mol (eQuilibrator); MetaCyc RXN-17230
UDP-glucose + 5'-demethoxy-6-methoxypodophyllotoxin <=> UDP + H+ + 5'-demethoxy-6-methoxypodophyllotoxin 7-glucoside
  5'-demethoxy-6-methoxypodophyllotoxin glucosyltransferase, rxn41891; dG'0 -1.4 +/- 0.6 kcal/mol (eQuilibrator); MetaCyc RXN-15493
aldehydo-L-fucose <=> L-Fucose
  unnamed reaction, rxn41892; dG'0 -2.0 +/- 0.4 kcal/mol (eQuilibrator); MetaCyc RXN-14813
NAD + (3S,6Z,9Z,12Z,15Z,18Z,21Z)-3-hydroxytetracosa-6,9,12,15,18,21-hexaenoyl-CoA <=> NADH + H+ + (6Z,9Z,12Z,15Z,18Z,21Z)-3-Oxotetracosahexa-6,9,12,15,18,21-enoyl-CoA
  unnamed reaction, rxn41893; dG'0 6.4 +/- 0.3 kcal/mol (eQuilibrator); MetaCyc RXN-16136; Rhea 39127, 39128, 39129, 39130
NAD + BCCP-monomers <=> 2 H+ + Nicotinamide ribonucleotide + DNA-Ligase-L-lysine-adenylate
  unnamed reaction, rxn41894; MetaCyc RXN-17920
NADP + (10bR,4aS)-oxomaritinamine <=> NADPH + H+ + (4aS,10bR)-noroxomaritidine
  unnamed reaction, rxn41895; MetaCyc RXN-18138; Rhea 63196, 63197, 63198, 63199
methyl fusarate => Fusaric acid
  unnamed reaction, rxn41898; MetaCyc RXN-16721; not balanced as written (MI:C:1/H:3|CI:1)
S-Adenosyl-L-methionine + 1-4-alpha-D-galacturonosyl <=> S-Adenosyl-homocysteine + H+ + Pectin
  unnamed reaction, rxn41899; MetaCyc RXN-2081; not balanced as written (MI:C:2/H:7|CI:3)
O2 + (4Z,7E,10Z,13Z,15Z,17R,19Z)-17-hydroxydocosa 4,7,10,13,15,19-hexaenoate => (4S,5E,7Z,10Z,13Z,15E,17R,19Z)-4-hydroperoxy17-hydroxydocosa-5,7,10,13,15,19-hexaenoate
  unnamed reaction, rxn41901; MetaCyc RXN66-503
Protein-Disulfides + Red-Glutaredoxins <=> Ox-Glutaredoxins + Protein-Dithiols
  unnamed reaction, rxn41905; MetaCyc RXN0-7271
H2O + Actinorhodin-Intermediate-4 <=> H+ + 4-(3'-acetyl-5'-hydroxy-4'-oxo-1',4'-dihydronapthalen-2'-yl)-3-oxobutanoate + Polyketide-ACP-Proteins
  unnamed reaction, rxn41906; MetaCyc RXN1A0-6307
D-chiro-Inositol + UDP-D-galactopyranose <=> UDP + H+ + O-alpha-D-galactopyranosyl-(1->3)-1D-chiro-inositol
  unnamed reaction, rxn41909; dG'0 -1.5 +/- 0.5 kcal/mol (eQuilibrator); MetaCyc RXN-8438
GSH + 2-bromo-3-(4-nitrophenyl)propanoate <=> H+ + HBr + 2-(glutathion-S-yl)-3-(4-nitrophenyl)propanoate
  unnamed reaction, rxn41910; MetaCyc RXN-19610
O2 + Reduced flavin + Jasmonoyl-Amino-Acid-Conjugates <=> H2O + H+ + Flavin + CPD-19821
  unnamed reaction, rxn41911; MetaCyc RXN-18489
O2 + Gibberellin A37 + Donor-H2 <=> H2O + Acceptor + GA38
  unnamed reaction, rxn41915; MetaCyc RXN-14332; not balanced as written (CPDFORMERROR)
Glycerophosphocholine + ACYL-COA <=> CoA + 2-Lysophosphatidylcholines
  glycerophosphocholine acyltransferase, rxn41917; MetaCyc RXN-15380
ATP + H+ + ocdca <=> PPi + (octadecanoyl)adenylate
  unnamed reaction, rxn41918; MetaCyc RXN-17325; Rhea 59208, 59209, 59210, 59211
H2O + 20-Gly-Glc-Protopanaxadiol-ginsenosides <=> Monosaccharides + 20-Glc-Protopanaxadiol-ginsenosides
  unnamed reaction, rxn41920; MetaCyc RXN-14623; not balanced as written (CPDFORMERROR)
Menaquinones + DSBBPROT-MONOMER <=> Menaquinols + MONOMER0-4142
  unnamed reaction, rxn41921; MetaCyc RXN-18550
ATP + L-Glutamine + Indoleacetate => PPi + AMP + H+
  unnamed reaction, rxn41924; MetaCyc RXN-2948; not balanced as written (MI:C:-15/H:-16/N:-3/O:-4|CI:1)
RNA-Containing-Cytidine-Adenosine <=> H+ + 5prime-Hydroxy-Adenosine-3prime-RNA + RNA-3-Cytidine-23-Cyclophosphate
  unnamed reaction, rxn41926; MetaCyc RXN-19939
NADP + (6Z,9Z,12Z,15Z)-3-hydroxy-2-[(2Z,5Z,8Z,11Z)-tetradeca-2,5,8,11-tetraen-1-yl]octadeca-6,9,12,15-tetraenoate <=> NADPH + H+ + hentriaconta-3,6,9,12,19,22,25,28-octaene-16-one-15-oate
  unnamed reaction, rxn41929; dG'0 6.4 +/- 0.3 kcal/mol (eQuilibrator); MetaCyc RXN-18561
NADP + 9-hydroxy-3,5,7,11,13,15,17,19-octaoxohenicosanoyl-[acp] <=> NADPH + H+ + 3,5,7,9,11,13,15,17,19-nonaoxohenicosanoyl-[acp]
  unnamed reaction, rxn41930; MetaCyc RXN-14875
O2 + 2 H+ + 2,4-Dibromophenol + 2 Reduced-ferredoxins + 2,3,4-tribromo-1H-pyrrole <=> 2 H2O + 2 Oxidized-ferredoxins + pentabromopseudilin
  unnamed reaction, rxn41934; MetaCyc RXN-19076
Pyridoxamine phosphate + Deaminated-Amine-Donors <=> Pyridoxal phosphate + H+ + Aminated-Amine-Donors
  unnamed reaction, rxn41937; MetaCyc RXN0-7074; not balanced as written (CI:1)
H2O + 2'-Cytidylic acid => Phosphate + Cytidine
  unnamed reaction, rxn41939; dG'0 -4.9 +/- 0.7 kcal/mol (eQuilibrator); MetaCyc RXN-14511; Rhea 37351, 37352, 37353, 37354
O2 + 2-Oxoglutarate + 4'-methoxycyclopeptin => H2O + CO2 + Succinate + 4'-methoxydehydrocyclopeptin
  4'-methylcyclopenin dioxygenase, rxn41940; MetaCyc RXN-16980
2 H+ + 3R-11Z-3-hydroxy-icos-11-enoyl-ACPs <=> H2O + 2E-11Z-icosa-2-11-dienoyl-ACPs
  unnamed reaction, rxn41941; MetaCyc RXN-16631; not balanced as written (CI:-2)
H2O + indol-3-ylmethylisothiocyanate-glutathione <=> Glycine + indol-3-ylmethylisothiocyanate-[gamma-Glu-Cys}
  unnamed reaction, rxn41942; MetaCyc RXN-19576
S-Adenosyl-L-methionine + 1'-hydroxy-1',2'-dihydro-beta,psi-caroten-4'-one <=> S-Adenosyl-homocysteine + H+ + Thiothece-474
  unnamed reaction, rxn41943; MetaCyc RXN-16057
NAD + 3-oxochenodeoxycholoyl-CoA <=> NADH + H+ + 7alpha-hydroxy-3-oxochol-4-en-24-oyl-CoA
  unnamed reaction, rxn41945; MetaCyc RXN-17400; Rhea 56660, 56661, 56662, 56663
H2O + 1,4-glucarolactone => H+ + Glucarate
  unnamed reaction, rxn41946; dG'0 -6.3 +/- 0.6 kcal/mol (eQuilibrator); MetaCyc RXN-15906
H2O + 5-10-METHENYL-THF-GLU-N <=> H+ + N5-Formyl-THF-Glu-N
  unnamed reaction, rxn41948; MetaCyc RXN-6321
O2 + 6-Deoxocathasterone + Reduced flavin <=> H2O + H+ + Flavin + 6-Deoxoteasterone
  unnamed reaction, rxn41951; MetaCyc RXN-774
O2 + Atrazine + Donor-H2 <=> H2O + Acetone + Deisopropylatrazine + Acceptor
  unnamed reaction, rxn41953; MetaCyc R462-RXN; not balanced as written (CPDFORMERROR)
2 H+ + 3-Prime-Phosphate-Terminated-DNAs + RNA-Ligase-L-histidine-guanylate <=> Protein-Histidines + DNA-with-3-prime-pp-5-prime-G-cap
  unnamed reaction, rxn41955; MetaCyc RXN-17906
H+ + MupJ-Product <=> CO2 + MupK-Product
  unnamed reaction, rxn41958; MetaCyc RXN-19852
UDP-glucose + Hyperin <=> UDP + H+ + quercetin 3-O-(2"-O-D-glucopyranosyl)-beta-D-galactopyranoside
  quercetin 3-O-galactoside glucosyltransferase, rxn41959; dG'0 -1.4 +/- 0.6 kcal/mol (eQuilibrator); MetaCyc RXN-14110
D-Glucose + (-)-Medicarpin => H2O + (-)-Medicocarpin
  unnamed reaction, rxn41960; dG'0 -13.8 +/- 0.4 kcal/mol (eQuilibrator); MetaCyc RXN-4207
8(S)-HPETE => (5Z,11Z,14Z)-(8S,9S,10R)-10-hydroxy-8,9-epoxyicosa-5,11,14-trienoate
  unnamed reaction, rxn41962; MetaCyc RXN-14953
Lipoyl-AMP + Gcv-H <=> AMP + 2 H+ + PROTEIN-LIPOYLLYSINE
  unnamed reaction, rxn41963; MetaCyc RXN-13039
O2 + 2 H2 => 2 H2O
  unnamed reaction, rxn41965; dG'0 -125.7 +/- 0.0 kcal/mol (Group contribution); MetaCyc RXN-16420; also called Knallgas reaction
DMAPP + DHTD => PPi + roquefortine C
  unnamed reaction, rxn41966; MetaCyc RXN-16127
2 H2O + 3-benzyl-3,6 -bis(cysteinyl)- 6-(hydroxymethyl)-DKP => 2 NH3 + 2 Pyruvate + H+ + 3-benzyl-3,6 -disulfanyl- 6-(hydroxymethyl)-DKP
  unnamed reaction, rxn41968; MetaCyc RXN-15683
S-Adenosyl-L-methionine + Xanthohumol <=> S-Adenosyl-homocysteine + H+ + 4'-O-methylxanthohumol
  unnamed reaction, rxn41969; MetaCyc RXN-18476
O2 + Reduced flavin + Terpendole G <=> H2O + Formate + 2 H+ + Flavin + terpendole B
  unnamed reaction, rxn41970; MetaCyc RXN-15957
C86-trans-methoxy-mycolate-pks13 + D-mannopyranosyl-1-phosphoheptaprenol <=> H+ + RH + 6-O-trans-methoxy-mycolyl-beta-D-mannopyranosyl-1-phosphoheptaprenol
  C87-trans-mycolate O-mycolyltransferase, rxn41971; MetaCyc RXN1G-290; not balanced as written (CI:1)
O2 + Arachidonate + Donor-H2 <=> H2O + 15(S)-HETE + Acceptor
  unnamed reaction, rxn41973; MetaCyc RXN66-490; not balanced as written (CPDFORMERROR)
O2 + 2-Oxoglutarate + H+ + Cl- + ambiguine L => H2O + CO2 + Succinate + ambiguine K
  unnamed reaction, rxn41974; MetaCyc RXN-19288
ACP + L-threonyl-AMP <=> AMP + H+
  unnamed reaction, rxn41975; MetaCyc RXN-19435, RXN-19452; not balanced as written (MI:C:-15/H:-30/N:-3/O:-9/P:-1/R:-1/S:-1|CI:1)
H2O + 3-oxo-delta4-deoxycholyl-CoA => CoA + H+ + 12-alpha-hydroxy-3 oxochol-4-enoate
  unnamed reaction, rxn41976; dG'0 -7.0 +/- 0.4 kcal/mol (eQuilibrator); MetaCyc RXN-19430
Acetyl-CoA + Ornithine <=> CoA + H+ + L-N-delta-acetylornithine
  unnamed reaction, rxn41978; MetaCyc RXN-12667
beta-D-galactofuranose <=> D-Allose
  unnamed reaction, rxn41979; dG'0 -2.6 +/- 0.4 kcal/mol (eQuilibrator); MetaCyc RXN-14114
CTP + H+ + beta-D-Fructose 6-phosphate <=> PPi + CDP-D-fructose
  unnamed reaction, rxn41981; dG'0 -3.0 +/- 0.5 kcal/mol (eQuilibrator); MetaCyc RXN-13745
NADPH + H+ + 13(S)-HPOT => H2O + NADP + 13(S)-HOT
  13(S)-hydroperoxylinolenate reductase, rxn41984; MetaCyc RXN-13945
H+ + RH + (4Z,7Z,10Z,13Z,16Z,19Z)-Docosahexaenoyl-CoA <=> CoA + CPD-17355
  unnamed reaction, rxn41987; MetaCyc RXN-16103; not balanced as written (CI:-1)
CoA + 3MOP + 2 Oxidized-ferredoxins <=> CO2 + H+ + 2-Methylbutyryl-CoA + 2 Reduced-ferredoxins
  unnamed reaction, rxn41988; MetaCyc RXN-19503
Acetyl-CoA + 1-tetradecanol <=> CoA + tetradecan-1-yl acetate
  unnamed reaction, rxn41989; dG'0 0.1 +/- 0.6 kcal/mol (eQuilibrator); MetaCyc RXN-16563
H2O + 6-methoxypodophyllotoxin 7-glucoside => D-Glucose + 6-methoxypodophyllotoxin
  6-methoxypodophyllotoxin 7-glucoside glucosidase, rxn41990; dG'0 -3.2 +/- 0.4 kcal/mol (eQuilibrator); MetaCyc RXN-15506
UDP-glucose + N-Methylanthranilate <=> UDP + N-methylanthraniloyl-beta-D-glucopyranose
  N-methylanthranilate glucosyltransferase, rxn41992; dG'0 2.7 +/- 0.7 kcal/mol (eQuilibrator); MetaCyc RXN-15371
H+ + Glycerol-3-phosphate + Palmitoyl-ACP <=> 1-Palmitoylglycerol 3-phosphate + ACP
  unnamed reaction, rxn41994; MetaCyc RXN-17018; not balanced as written (CI:-1)
NAD + 3-(5'-Methylthio)pentylmalate <=> NADH + H+ + 3-carboxy-8-(methylsulfanyl)-2-oxooctanoate
  unnamed reaction, rxn41999; dG'0 6.4 +/- 0.3 kcal/mol (eQuilibrator); MetaCyc RXN-18204
NADPH + O2 + L-Tryptophan + H+ => H2O + NADP + 9-N-hydroxy-L-tryptophan
  unnamed reaction, rxn42002; MetaCyc RXN-16764
3 O2 + N1,N5,N10-Tricoumaroyl spermidine + 3 Reduced flavin <=> 3 H2O + 3 H+ + 3 Flavin + N1,N5,N10-Tricaffeoyl spermidine
  unnamed reaction, rxn42005; MetaCyc RXN-11260
2 5-amino-2-(2-{[1-(2-amino-3-phenylpropanoyl)pyrrolidin-2-yl]formamido}-3-methylbutanamido)-N-(5-methyl-2-oxohexan-3-yl)pentanamide-[acp] <=> 2 H+ + Gramicidin S + 2 ACP
  unnamed reaction, rxn42007; MetaCyc RXN-9678; not balanced as written (MI:C:-6/H:-8/N:-2/O:-2/R:-2)
O2 + Allocryptopine + Reduced flavin <=> H2O + H+ + Flavin + 6-hydroxy-allocryptopine
  unnamed reaction, rxn42009; MetaCyc RXN-13828
3 H+ + 2 e- + ETF-Oxidized <=> ETF-Reduced
  unnamed reaction, rxn42011; MetaCyc RXN66-548; not balanced as written (MI:H:-1/R:-2|CI:-3)
(4R,5R)-benzo[a]pyrene-trans-4,5-dihydrodiol => H2O + Benzo[a]pyrene-4,5-oxide
  unnamed reaction, rxn42012; MetaCyc RXN-18933
NADP + isocholate <=> NADPH + H+ + 3-dehydrocholate
  unnamed reaction, rxn42013; dG'0 2.2 +/- 0.4 kcal/mol (eQuilibrator); MetaCyc RXN-17414; Rhea 47528, 47529, 47530, 47531
O2 + Progesterone + Reduced flavin <=> H2O + Flavin
  unnamed reaction, rxn42014; MetaCyc RXN66-355; not balanced as written (MI:C:-21/H:-31/O:-3|CI:-1)
NADPH + H+ + GDP-6-deoxy-4-keto-D-arabino-heptose <=> NADP + GDP-6-deoxy-D-altro-heptose
  unnamed reaction, rxn42015; dG'0 -2.2 +/- 0.4 kcal/mol (eQuilibrator); MetaCyc RXN-16162
(R)-2-(phosphomethyl)malate <=> 3-phosphonomethylmalate
  unnamed reaction, rxn42016; dG'0 1.8 +/- 0.2 kcal/mol (eQuilibrator); MetaCyc RXN-15075
ATP + (2R,3S)-2-hexyl-3-hydroxydecanoate <=> PPi + AMP + 3-hexyl-4-septyloxetan-2-one
  unnamed reaction, rxn42020; MetaCyc RXN-18574
Farnesyldiphosphate <=> PPi + seychellene
  seychellene synthase, rxn42026; MetaCyc RXN-13522
NADP + 4-methyl-triacontane-3,9,11-triol <=> NADPH + H+ + 9,11-dihydroxy-4-methyl-triacontan-3-one
  unnamed reaction, rxn42028; dG'0 6.4 +/- 0.3 kcal/mol (eQuilibrator); MetaCyc RXN-17223
UDP-glucose + C-glucosyl-2-hydroxyflavanone => UDP + 2 H+ + 3,5-di-C-glucosyl-2,4,4',6-tetrahydroxydibenzoylmethane
  unnamed reaction, rxn42030; MetaCyc RXN-18727
7 H+ + 8 Malonyl-CoA + Malonamoyl-CoA + ACP <=> 2 H2O + 9 CoA + 8 CO2 + CPD-17877
  unnamed reaction, rxn42032; MetaCyc RXN-16577; not balanced as written (CI:1)
H+ + Glycerone + PTSH-PHOSPHORYLATED <=> Glycerone-phosphate + PTSH-MONOMER
  unnamed reaction, rxn42033; MetaCyc RXN0-7169
NAD + (3R)-hydroxy- 5-cis, 7-trans-tetradecadienoyl-CoA <=> NADH + H+ + 5-cis, 7-trans-3-oxo-tetradecadienoyl-CoA
  unnamed reaction, rxn42038; dG'0 6.4 +/- 0.3 kcal/mol (eQuilibrator); MetaCyc RXN-14798
CoA + CPD-17282 <=> H+ + RH + eicosapentaenoyl CoA
  unnamed reaction, rxn42041; MetaCyc RXN-17688; not balanced as written (CI:1)
NADH + O2 + H+ + 2-hydroxycanthaxanthin => H2O + NAD + 2,2'-dihydroxycanthaxanthin
  unnamed reaction, rxn42043; MetaCyc RXN-16443
H2O + sulfinosuccinate <=> Succinate + Sulfite
  unnamed reaction, rxn42044; MetaCyc RXN-16015
NADPH + O2 + H+ + 3,6,7,4'-tetramethylquercetagetin => H2O + NADP + 2'-hydroxy 3,6,7,4'-tetramethylquercetagetin
  3,6,7,4'-methylquercetagetin 2'-monooxygenase, rxn42045; MetaCyc RXN-13848
3-[(2R)-3,5-dioxo-4-[(2E.4S,6S,8E,10E,12E)-4,6,12-trimethyltetradeca-2,8,10,12-tetraenoyl]pyrrolidin-2-yl]-2-hydroxy-2-methylpropanoate <=> sch210972
  unnamed reaction, rxn42046; MetaCyc RXN-16962
2 NADPH + 2 H+ + 4-Nitrotoluene => H2O + 2 NADP + 4-hydroxylaminotoluene
  unnamed reaction, rxn42048; MetaCyc RXN-8828
H2O + dehydro(indole-3-yl)acetonitrile => 2-hydroxy-2-(1H-indol-3-yl)acetonitrile
  unnamed reaction, rxn42049; MetaCyc RXN-19837
Adenine + Nicotinate ribonucleotide <=> H+ + Niacin + 7-alpha-D-Ribosyladenine 5'-phosphate
  unnamed reaction, rxn42051; MetaCyc RXN-19295
S-Adenosyl-L-methionine + XAN <=> S-Adenosyl-homocysteine + H+
  unnamed reaction, rxn42052; MetaCyc RXN-7602; not balanced as written (MI:C:-6/H:-6/N:-4/O:-2)
ATP + CoA + L-beta-Phenylalanine <=> PPi + AMP + (3R)-3-amino-3-phenylpropanoyl-CoA
  phenylalanine CoA ligase, rxn42053; dG'0 -1.8 +/- 0.4 kcal/mol (eQuilibrator); MetaCyc RXN-13485
ACP + 19-(4-hydroxyphenyl)nonadecanoyl adenylate <=> AMP + H+ + 19-4-hydroxyphenyl-nonadecanoyl-PpsAE
  unnamed reaction, rxn42056; MetaCyc RXN-18536; not balanced as written (MI:C:3/H:4/N:1/O:1/R:1|CI:2)
Xyloglucans-Galactose-2 + UDP-D-galactopyranose <=> UDP + H+ + Xyloglucans-Galactose-23
  unnamed reaction, rxn42057; MetaCyc RXN-12417; not balanced as written (MI:C:-1/H:-2)
H2O + Lovastatin => H+ + lovastatin acid
  unnamed reaction, rxn42059; dG'0 -7.7 +/- 0.8 kcal/mol (eQuilibrator); MetaCyc RXN-15695; Rhea 63040, 63041, 63042, 63043
2 NADPH + 3 H+ + D-methylmalonyl-CoA + Long-Chain-Acyl-ACPs <=> H2O + 2 NADP + CoA + CO2 + mycocerosyl-MAS
  unnamed reaction, rxn42060; MetaCyc RXN-18052; not balanced as written (MI:C:8/H:15/R:1)
Coelenterazines + Coelenterazine-binding-proteins <=> Coelenterazine-CBP
  unnamed reaction, rxn42061; MetaCyc RXN-18858; not balanced as written (CPDFORMERROR)
O2 + H+ + 3-Methylxanthine + NADH-P-OR-NOP <=> H2O + Formaldehyde + XAN + NAD-P-OR-NOP
  unnamed reaction, rxn42064; MetaCyc RXN-13109
4 O2 + 4 Reduced flavin + Paspaline <=> 5 H2O + Formate + 5 H+ + 4 Flavin + beta-PC-M6
  unnamed reaction, rxn42065; MetaCyc RXN-15499
UDP-GalNAc + CPD-19329 <=> UDP + H+ + CPD-19337
  unnamed reaction, rxn42071; MetaCyc RXN-18053; not balanced as written (MI:C:8/H:13/N:1/O:5)
8 H2O + alpha-D-Man-(1->2)-alpha-D-Man-(1->2)-alpha-D-Man-(1->3)-[alpha-D-Man-(1->2)-alpha-D-Man-(1->3)-[alpha-D-Man-(1->2)-alpha-D-Man-(1->6)]-alpha-D-Man-(1->6)]-beta-D-Man-(1->4)-beta-D-GlcNAc-(1->4)-alpha-D-glucosaminylamine => 8 alpha-D-Mannose + beta-1,4-D-mannopyranosyl-beta-1,4-N-acetyl-D-glucosaminyl-beta-1,4-N-acetyl-D-glucosaminylamine
  unnamed reaction, rxn42072; MetaCyc RXN-18913
Thiocysteine + Dehydroalanine => Cystine
  unnamed reaction, rxn42073; MetaCyc RXN-15128
tert-butoxymethanol => Formaldehyde + 2-methyl-2-propanol
  unnamed reaction, rxn42074; MetaCyc RXN-17611, RXN-17614
Formaldehyde + BSH => S-(hydroxymethyl)bacillithiol
  unnamed reaction, rxn42075; dG'0 -3.1 +/- 0.6 kcal/mol (eQuilibrator); MetaCyc RXN-18813
4-Coumaroyl-CoA + cyanidin 3-O-[2"-O-(xylosyl)] glucoside <=> CoA + H+ + cyanidin 3-O-[2"-O-xylosyl) 6"-O-(p-coumaroyl) glucoside
  unnamed reaction, rxn42077; MetaCyc RXN-15329
(L-Seryl)adenylate + mycosporine glycine => AMP + 3 H+ + shinorine
  unnamed reaction, rxn42078; MetaCyc RXN-17367
Acetyl-CoA + (9Z,11E)-tetradeca-9,11-dien-1-ol <=> CoA + (9Z,11E)-tetradeca-9,11-dien-1-yl acetate
  unnamed reaction, rxn42081; dG'0 0.1 +/- 0.6 kcal/mol (eQuilibrator); MetaCyc RXN-16549
Pyruvate + H+ + Unsaturated-carbonyl-compounds <=> CO2 + n-Acetyl-n-2-keto-compounds
  unnamed reaction, rxn42082; MetaCyc RXN-15767
2 S-Adenosyl-L-methionine + 7 H+ + Octanoylated-domains + 2 Reduced-ferredoxins + Fe4S4-Cluster-Protein <=> 2 L-Methionine + 2 H2S + 2 5'-Deoxyadenosine + 4 Fe+2 + Dihydro-Lipoyl-Proteins + 2 Oxidized-ferredoxins + Iron-Sulfur-Cluster-Scaffold-Proteins
  unnamed reaction, rxn42083; MetaCyc RXN0-949
O2 + Melatonin + Reduced flavin <=> H2O + H+ + 6-Hydroxymelatonin + Flavin
  unnamed reaction, rxn42084; MetaCyc RXN-11056
Cytochromes-C-Reduced + Oxidized-Rusticyanins <=> Cytochromes-C-Oxidized + Reduced-Rusticyanins
  unnamed reaction, rxn42086; MetaCyc RXN-12076, RXN-15832
ATP + H+ + D-Alanine => PPi + (D-alanyl)adenylate
  unnamed reaction, rxn42087; MetaCyc RXN-18011; Rhea 55136, 55137, 55138, 55139
Cocaethylene => Ethanol + Cocaine
  unnamed reaction, rxn42088; MetaCyc RXN-13425; not balanced as written (MI:C:-1/H:-4/O:-1)
Acceptor + 1,4-dihydrodipicolinate <=> Dipicolinate + Donor-H2
  unnamed reaction, rxn42089; MetaCyc RXN-5321; not balanced as written (CPDFORMERROR)
2 H+ + 2-Oxobutyrate + 2 e- <=> 2-Hydroxybutyrate
  unnamed reaction, rxn42090; MetaCyc RXN-17751; not balanced as written (MI:R:-2|CI:-2)
11 ATP + L-Glutamate + L-Lysine + L-Arginine + 2 L-Serine + L-Tyrosine + 2 L-Threonine + L-2,4-Diaminobutyrate + 2 N5-formyl-N5-hydroxy-L-ornithine => H2O + 11 PPi + 11 AMP + 11 H+ + ferribactin
  unnamed reaction, rxn42091; MetaCyc RXN-11126
1-tetradecanoyl-sn-glycerol 3-phosphate + Palmitoleoyl-ACPs <=> ACP + 1-myristoyl-2-palmitoleoyl phosphatidate
  unnamed reaction, rxn42092; MetaCyc RXN-17020
O2 + 2-Oxoglutarate + L-Homotyrosine => CO2 + Succinate + 3-hydroxy-L-homotyrosine
  unnamed reaction, rxn42093; MetaCyc RXN-16497
3-phosphoadenylylsulfate + Phenols <=> Adenosine 3-5-bisphosphate + H+ + Aryl-sulfates
  unnamed reaction, rxn42097; MetaCyc ARYL-SULFOTRANSFERASE-RXN; Rhea 12164, 12165, 12166, 12167
H+ + (4E)-9,11-dihydroxy-27-(4-hydroxyphenyl)-2,4-dimethyl-3-oxoheptacos-4-enoate => CO2 + (4E,9R,11R)-9,11-dihydroxy-27-(4-hydroxyphenyl)-4-methylheptacos-4-en-3-one
  unnamed reaction, rxn42098; MetaCyc RXN-17262
Malonyl-acyl-carrierprotein- + PigJ-pyrrole-2-carboxylate <=> CO2 + ACP + PigH-3-oxo-3-1H-pyrrol-2-yl-propanoate
  unnamed reaction, rxn42099; MetaCyc RXN-15782
Malonyl-acyl-carrierprotein- + a cis,cis-delta19-37-C56:2-[acp] <=> CO2 + ACP + a cis,cis-delta21,39-3-oxo-C58:2-[acp]
  cis,cis-delta21,39-3-oxo-C58:2-[acyl-carrier protein] synthase, rxn42101; MetaCyc RXN1G-582
H2O + (5R,7aS)-7a-methyl-1,5-dioxo-3,5,6,7-tetrahydro-2H-indene-4-carboxyl-CoA <=> H+ + (3R)-2-(2-carboxyethyl)-3-methyl-6-oxocyclohex-1-ene-1-carboxyl-CoA
  unnamed reaction, rxn42102; MetaCyc RXN-19798; Rhea 66360, 66361, 66362, 66363
H2O + Glucoraphanin <=> D-Glucose + H+ + 2-[4-(methylsulfanyl)butyl]-sulfinylhydroximate-O-sulfate
  unnamed reaction, rxn42104; MetaCyc RXN-18226; Rhea 69240, 69241, 69242, 69243
2 NAD-P-OR-NOP + dimeric 9-hydroxyrubrofusarin <=> 2 H+ + 2 NADH-P-OR-NOP + 5-hydroxy-7-(5-hydroxy-8-methoxy-2-methyl-4,6,9-trioxobenzo[g]chromen-7-yl)-8-methoxy-2-methylbenzo[g]chromene-4,6,9-trione
  unnamed reaction, rxn42105; MetaCyc RXN-16926
(3R)-hydroxy, 4-trans-undecenoyl-CoA <=> H2O + 2-trans, 4-trans-undecadienoyl-CoA
  enoyl-CoA hydratase, rxn42114; dG'0 0.6 +/- 0.4 kcal/mol (eQuilibrator); MetaCyc RXN-14791
L-Phenylalanine + 3-[(2S,5R)-5-hydroxy-7-oxabicyclo[4.1.0]heptan-2-yl]-2-oxopropanoate <=> Phenylpyruvate + (2S)-2-amino-3-[(1R,2S,5R,6S)-5-hydroxy-7-oxabicyclo[4.1.0]heptan-2-yl]propanoate
  unnamed reaction, rxn42115; dG'0 1.6 +/- 0.7 kcal/mol (eQuilibrator); MetaCyc RXN-16297
Acceptor + 3a-(2-amino-2-carboxyethyl)-4,5-dioxo-4,5,6,7,8,9-hexahydroquinoline-7,9-dicarboxylate <=> 6-(2-Amino-2-carboxyethyl)-7,8-dioxo-1,2,3,4,7,8-hexahydroquinoline- 2,4-dicarboxylate + Donor-H2
  unnamed reaction, rxn42117; MetaCyc RXN-15446; not balanced as written (CPDFORMERROR)
H2O + CPLX0-7748 <=> Phosphate + H+ + CPXR-MONOMER
  unnamed reaction, rxn42118; MetaCyc RXN0-7299; not balanced as written (CPDFORMERROR)
NADP + mupirocin F1 <=> NADPH + H+ + mupirocin C1
  unnamed reaction, rxn42119; dG'0 -3.5 +/- 0.6 kcal/mol (eQuilibrator); MetaCyc RXN-19874
NADPH + O2 + H+ + Mycinamicin VIII => H2O + NADP + Mycinamicin VII
  unnamed reaction, rxn42120; MetaCyc RXN-15053